Pathway figure: TGFB signalling pathway and The roles of ghrelin in fibrosis
Paper: Exploring the Antifibrotic Mechanisms of Ghrelin: Modulating TGF-β Signalling in Organ Fibrosis. Mei Li, et al. Expert Rev Mol Med. 2025;27(NA). PMC11879379, F4
Possible Homo sapiens genes, matched automatically to the figure's text: TGFBR2, SMAD2, SMAD1, SMAD4, SMAD5, SMAD6, SMAD7, SMAD9, SMAD3, TGFBR1, NFKB1, TNF, CCN2, GDF15, COL6A1, COL6A2, COL6A3, COL6A5, COL6A6, COL7A1, COL8A1, COL8A2, COL9A1, COL9A2, COL9A3, COL10A1, COL11A1, COL11A2, COL12A1, COL13A1, COL14A1, COL15A1, COL16A1, COL17A1, COL18A1, COL19A1, COL20A1, COL21A1, COL22A1, COL23A1, COL24A1, COL25A1, COL26A1, COL27A1, COL28A1, COL1A1, COL1A2, COL4A1, COL4A2, COL4A3, COL4A4, COL4A5, COL4A6, COL5A1, COL5A2, COL5A3

Caption: TGF-β signalling pathway and The roles of ghrelin in fibrosis. When TGF-β is activated, it phosphorylates TβR II, which recruits TβR I to phosphorylate the Smad protein receptor. Phosphorylated Smad 2/3 then combines with Smad4 to form a complex. Target gene transcription is regulated by the activated Smad complexes once they are transported to the nucleus. In renal fibrosis, exogenous ghrelin administration decreased TGF-β1, Smad, and p-Smad3 protein expression. Collagen I, collagen III, α-SMA, and fibronectin expression levels were all crease; however, after ghrelin treatment, they all decreased. Amelioration of fibrosis via the TGF-β1-Smad pathway. Ghrelin can also exert anti-fibrotic effects through non-TGF-β pathways, such as NF-kB, TNF-α, ROS, CTGF, and GDF-15. α-SMA, α-smooth muscle actin; NF-kB, Nuclear factor kB; TNF-α, Tumor necrosis factor-α; ROS, Reactive oxygen species; CTGF, Connective tissue growth factor; GDF-15, Growth differentiation factor 15. (The grey arrow means promotion and the T bar means inhibitory effect.)
